Pcdhgb6 (MGI:MGI:1935197)
Organism: Mus musculus
Type: Gene Ontology causal activity model

Annotated activities:
- Pcdhgb6 has no recorded molecular function [no data found: GO_REF:0000015]
- Pcdhgb6 has no recorded biological process [no data found: GO_REF:0000015]
Other statements:
- Pcdhgb6 (located in membrane) [direct assay: PMID 15347688]